An enzyme

## Reaction
  (5')pppAACA-[mRNA] + GDP = diphosphate + G(5')pppAACA-[mRNA] (overall reaction)
  (1a) (5')pppAACA-[mRNA] + [protein L]-L-histidine = diphosphate + [protein L]-L-histidyl-(5')phosphonato-AACA-[mRNA] + H2O
  (1b) [protein L]-L-histidyl-(5')phosphonato-AACA-[mRNA] + GDP + H2O = [protein L]-L-histidine + G(5')pppAACA-[mRNA]

## Reactions in KEGG
  5'-Triphospho-[mRNA] + GDP <=> Diphosphate + G(5')pppPur-mRNA (R11203)

## Substrates
  5'-triphospho-mRNA; GDP

## Products
  diphosphate; G(5')pppAACA-[mRNA]; [protein L]-L-histidyl-(5')phosphonato-AACA-[mRNA]; H2O; [protein L]-L-histidine

Name of this enzyme: GDP polyribonucleotidyltransferase
EC 2.7.7.88
Class: Transferases > Transferring phosphorus-containing groups > Nucleotidyltransferases
Systematic name: (5')pppAACA-[mRNA]:GDP 5'-phosphopolyribonucleotidyltransferase [(5')pppAACA-[mRNA]-forming]
Also called: PRNTase; 5'-triphospho-mRNA:GDP 5'-phosphopolyribonucleotidyltransferase [G(5')ppp-mRNA-forming]

## Comment
  The enzyme from non-segmented negative strain (NNS) viruses (e.g. rhabdoviruses and lyssaviruses) is specific for mRNAs with sequences starting with AACA. cf. EC 2.7.7.50, mRNA guanylyltransferase.

## Orthologs
  Respirovirus RNA-directed RNA polymerase L (L, K25521)
  Lyssavirus RNA-directed RNA polymerase L (L, K21316)
  Rhabdoviridae RNA-directed RNA polymerase L (L, K26275)
  Marburgvirus RNA-directed RNA polymerase L (L, K25336)
  Pneumoviridae RNA-directed RNA polymerase L (L, K26133)
  Orthorubulavirus/Pararubulavirus RNA-directed RNA polymerase L (L, K26132)
  Morbillivirus RNA-directed RNA polymerase L (L, K19376)
  Ebolavirus RNA-directed RNA polymerase L (L, K25333)
  Novirhabdovirus RNA-directed RNA polymerase L (L, K26276)
  Henipavirus RNA-directed RNA polymerase L (L, K26131)

## History
  EC 2.7.7.88 created 2015, modified 2020

## References
  Ogino T and Banerjee AK. Unconventional mechanism of mRNA capping by the RNA-dependent RNA polymerase of vesicular stomatitis virus. Mol Cell 25:85-97 (2007) PMID:17218273
  Ogino T and Banerjee AK. Formation of guanosine(5')tetraphospho(5')adenosine cap structure by an unconventional mRNA capping enzyme of vesicular stomatitis virus. J Virol 82:7729-34 (2008) PMID:18495767
  Ogino T et al. Histidine-mediated RNA transfer to GDP for unique mRNA capping by vesicular stomatitis virus RNA polymerase. Proc Natl Acad Sci U S A 107:3463-8 (2010) PMID:20142503
  Ogino T and Banerjee AK. The HR motif in the RNA-dependent RNA polymerase L protein of Chandipura virus is required for unconventional mRNA-capping activity. J Gen Virol 91:1311-4 (2010) PMID:20107017
  Ogino T and Banerjee AK. An unconventional pathway of mRNA cap formation by vesiculoviruses. Virus Res 162:100-9 (2011) PMID:21945214
  Ogino M et al. The Rabies Virus L Protein Catalyzes mRNA Capping with GDP Polyribonucleotidyltransferase Activity. Viruses 8:E144 (2016) PMID:27213429
